Curated chemical-gene interactions, Comparative Toxicogenomics Database
Organism: Gallus gallus

Effects on cell and tissue processes:
- the compound affects neuron projection extension, in Spinal Cord, Cells, Cultured (PMID 9497005)

Compound: 1,2-dioctanoylglycerol (MeSH C044295)
